MCCC1: innate immunity interactions
Curated in InnateDB. Organism: Homo sapiens.

RNF2 interacts with MCCC1 (physical association). anti bait coimmunoprecipitation, epithelial cell, prostate gland, PMID 24457600; affinity chromatography technology, PMID 24457600